denopamine
Canis lupus familiaris, Comparative Toxicogenomics Database, MeSH C037293

Interactions in context:
- denopamine binds to and results in increased activity of ADRB1 protein (PMID 3831029)

Effects on cell and tissue processes:
- denopamine results in increased regulation of heart rate, in Heart (PMID 1683912)
- [denopamine binds to and results in increased activity of ADRB1 protein] which results in increased vasodilation, in Coronary Vessels (PMID 8764276)
- denopamine results in increased vasodilation, in Heart, Blood Vessels (PMID 7905717)
- Glyburide inhibits the reaction [denopamine results in increased vasodilation], in Heart, Blood Vessels (PMID 7905717)
- Pinacidil promotes the reaction [[denopamine binds to and results in increased activity of ADRB1 protein] which results in increased vasodilation], in Coronary Vessels (PMID 8764276)
